Bidirectional Relationship between targeted therapies (VEGF/VEGFR inhibitors) and TIME in ccRCC
Roles of the Dynamic Tumor Immune Microenvironment in the Individualized Treatment of Advanced Clear Cell Renal Cell Carcinoma. Enyu Lin, et al. Front Immunol. 2021;12:653358. PMC7970116, F2

The Bidirectional Relationship between targeted therapies (VEGF/VEGFR inhibitors) and TIME in ccRCC. (A) Resistance to VEGF/VEGFR inhibitors is due to a complex network of pro-angiogenic factors (IL-1, IL-6, IL-8, MMP-9, VEGF, and FGF2), which promote excessive tumor angiogenesis. IL-1 promotes the production of IL-6, IL-8, and MMP-9, and enhances the expression of VEGF and VEGFR via the Notch pathway. IL-6 upregulates MMP-9 and VEGF levels via the JAK-STAT3 pathway. IL-8 promotes the secretion of VEGF and the self-activation of the VEGFR. MMP-9 enhances the angiogenic effect of VEDF. Tumor produced GM-CSF can also promote MMP-9 and IL-8 production. Finally, HIF-α promotes VEGF secretion. (B) The role of VEGF/VEGFR inhibitors in stimulating the immune response was achieved by blocking the immunosuppressive effect of VEGF. VEGF/VEGFR inhibitors can prevent VEGF-mediated recruitment of TAMs and Tregs, restore DC maturation and antigen presentation, and promote Teff cell migration to tumor microenvironment. (C) Immunosuppression mediated by VEGF/VEGFR inhibitors may have resulted from hypoxia. High doses of VEGF/VEGFR inhibitors can excessively prune tumor vessels, leading to hypoxia in the tumor microenvironment, which facilitates recruitment of Tregs, TAMs and MDSCs.

Possible Homo sapiens genes, matched automatically to the figure's text: FGF2, ICAM1, CXCR2, CCL2, CCR2, CXCR4, CXCL12
